Reaction: 4-Hydroxy-3-methoxyphenyl-beta-hydroxypropionyl-CoA <-> Acetyl-CoA + 4-Hydroxy-3-methoxy-benzaldehyde (SABIO-RK)